Coenzyme M biosynthesis: steps and enzymes across species

Class: Cofactor biosynthesis. Curated in 17 organisms.

Members:
- Cysteate synthase (EC 2.5.1.76), 12 proteins: O-phospho-L-serine + sulfite + H(+) = L-cysteate + phosphate
- Sulfopyruvate decarboxylase (EC 4.1.1.79), 1 protein: 3-sulfopyruvate + H(+) = sulfoacetaldehyde + CO2

Sub-pathway: sulfoacetaldehyde from phosphoenolpyruvate and sulfite
Step 1 of 4:
- Phosphosulfolactate synthase (EC 4.4.1.19), 3 proteins: (2R)-O-phospho-3-sulfolactate = phosphoenolpyruvate + sulfite + H(+)
Step 2 of 4:
- 2-phosphosulfolactate phosphatase (EC 3.1.3.71), 2 proteins: (2R)-O-phospho-3-sulfolactate + H2O = (2R)-3-sulfolactate + phosphate
Step 3 of 4:
- L-sulfolactate dehydrogenase (EC 1.1.1.-), 2 proteins: (S)-malate + NAD(+) = oxaloacetate + NADH + H(+); (S)-malate + NADP(+) = oxaloacetate + NADPH + H(+); (2R)-3-sulfolactate + NAD(+) = 3-sulfopyruvate + NADH + H(+); (2R)-3-sulfolactate + NADP(+) = 3-sulfopyruvate + NADPH + H(+)
- L-sulfolactate dehydrogenase (EC 1.1.1.337), 1 protein: (2R)-3-sulfolactate + NAD(+) = 3-sulfopyruvate + NADH + H(+); (S)-2-hydroxyglutarate + NAD(+) = 2-oxoglutarate + NADH + H(+); (S)-malate + NAD(+) = oxaloacetate + NADH + H(+); (S)-lactate + NAD(+) = pyruvate + NADH + H(+); a (2S)-2-hydroxycarboxylate + NAD(+) = a 2-oxocarboxylate + NADH + H(+)
Step 4 of 4:
- Sulfopyruvate decarboxylase subunit alpha (EC 4.1.1.79), 3 proteins: 3-sulfopyruvate + H(+) = sulfoacetaldehyde + CO2
- Sulfopyruvate decarboxylase subunit beta (EC 4.1.1.79), 3 proteins: 3-sulfopyruvate + H(+) = sulfoacetaldehyde + CO2
